Reaction catalysed:
- [4)-beta-D-GlcA-(1->4)-2-O-Ac-beta-D-GlcA-(1->4)-beta-D-Glc-(1->4)-[3-O-(CH3CH(OH)CH2C(O))-(R)-4,6-CH3(COO(-))C-beta-D-Gal-(1->3)-beta-D-Glc-(1->4)-beta-D-Glc-(1->4)-beta-D-Glc-(1->6)]-2-O-Ac-alpha-DGlc-(1->](n) + n phosphoenolpyruvate = [4)-beta-D-GlcA-(1->4)-2-O-Ac-beta-D-GlcA-(1->4)-beta-D-Glc-(1->4)-[3-O-(CH3CH(OH)CH2C(O))-(R)-4,6-CH3(COO(-))C-beta-D-Gal-(1->3)-(S)-4,6-CH3(COO(-))C-beta-D-Glc-(1->4)-beta-D-Glc-(1->4)-beta-D-Glc-(1->6)]-2-O-Ac-alpha-DGlc-(1->](n) + n phosphate
Rhea reactions: [4)-beta-D-GlcA-(1->4)-2-O-Ac-beta-D-GlcA-(1->4)-beta-D-Glc-(1->4)-[3-O-(CH3CH(OH)CH2C(O))-(R)-4,6-CH3(COO(-))C-beta-D-Gal-(1->3)-beta-D-Glc-(1->4)-beta-D-Glc-(1->4)-beta-D-Glc-(1->6)]-2-O-Ac-alpha-DGlc-(1->](n) + n phosphoenolpyruvate = [4)-beta-D-GlcA-(1->4)-2-O-Ac-beta-D-GlcA-(1->4)-beta-D-Glc-(1->4)-[3-O-(CH3CH(OH)CH2C(O))-(R)-4,6-CH3(COO(-))C-beta-D-Gal-(1->3)-(S)-4,6-CH3(COO(-))C-beta-D-Glc-(1->4)-beta-D-Glc-(1->4)-beta-D-Glc-(1->6)]-2-O-Ac-alpha-DGlc-(1->](n) + n phosphate (RHEA:32087)
Pathways recorded on its proteins:
- Exopolysaccharide biosynthesis (1)

Swiss-Prot proteins (1 in 1 organisms):
- Rhizobium leguminosarum bv. viciae: pssM (Q9FCP2)

This is EC 2.5.1.98, Rhizobium leguminosarum exopolysaccharide glucosyl ketal-pyruvate-transferase.
Class: Transferases (EC 2.-.-.-) > Transferring alkyl or aryl groups, other than methyl groups (EC 2.5.-.-) > Transferring alkyl or aryl groups, other than methyl groups (EC 2.5.1.-)
Comments:
- The enzyme is responsible for pyruvylation of subterminal glucose in the acidic octasaccharide repeating unit of the exopolysaccharide of Rhizobium leguminosarum (bv. viciae strain VF39) which is necessary to establish nitrogen-fixing symbiosis with Pisum sativum, Vicia faba, and Vicia sativa.
